Pathway figure: Canonical Wnt Pathway and Inhibitors of the Wnt/beta-Catenin Signaling Pathway
Paper: PMC5745276
Text mining of the figure suggests these Homo sapiens genes: GK3, CTNNB1, TNIK, APC
